# TMEM132D
Organism: Homo sapiens
Identifier: Q14C87
Protein name: Transmembrane protein 132D

Regulation collected from pathway and interaction resources:
Signalling regulators without a cited paper, each activates TMEM132D: ABCG1, LARGE1 [Wang]

Intercellular roles and location: cell surface, plasma membrane transmembrane, transmembrane, transmembrane predicted